Organism: Homo sapiens
EC: 4.1.1.65

Reactions catalysed
PS(16:0/16:0) => PE(16:0/16:0)

Enzyme or complex: Phosphatidylserine decarboxylase proenzyme (PISD, UniProt Q9UG56)